# dolabella-3,7-dien-18-ol synthase
EC 4.2.3.167
Class: Lyases > Carbon-oxygen lyases > Acting on phosphates
Systematic name: geranylgeranyl-diphosphate diphosphate-lyase [cyclizing, (3E,7E)-dolabella-3,7-dien-18-ol-forming]
Also called: TPS20 (gene name)

[Reaction]
* geranylgeranyl diphosphate + H2O = (3E,7E)-dolabella-3,7-dien-18-ol + diphosphate

[Reactions in KEGG]
* Geranylgeranyl diphosphate + H2O <=> (3E,7E)-Dolabella-3,7-dien-18-ol + Diphosphate (R11832)

[Substrates]
* geranylgeranyl diphosphate; H2O

[Products]
* (3E,7E)-dolabella-3,7-dien-18-ol; diphosphate

[Comment]
* Isolated from an ecotype of the plant Arabidopsis thaliana from Cape Verde Islands. The enzyme also gives (3E,7E)-dolathalia-3,7,11-triene and traces of other terpenoids. cf. EC 4.2.3.168 dolathalia-3,7,11-triene synthase.

[History]
* EC 4.2.3.167 created 2017

[References]
* Wang Q et al. Identification of a Dolabellane Type Diterpene Synthase and other Root-Expressed  Diterpene Synthases in Arabidopsis. Front Plant Sci 7:1761 (2016) PMID:27933080
